Caption: Simplified overview of the NAD+ synthesis pathway. NAD+ is synthesized by de novo synthesis, the alternative salvage pathway, or the classical salvage pathway. NAMPT and NAPRT1 are the rate-limiting enzymes of the classical salvage and alternative salvage pathways, respectively. NMNAT = Nicotinamide mononucleotide adenylyltransferase 1.
Paper: Targeting the NAD Salvage Synthesis Pathway as a Novel Therapeutic Strategy for Osteosarcomas with Low NAPRT Expression. Natasja Franceschini, et al. Int J Mol Sci. 2021 Jun;22(12):6273. PMC8230647, F1
Pathway figure: Targeting the NAD Salvage Synthesis Pathway as a Novel Therapeutic Strategy for Osteosarcomas with Low NAPRT Expression
